Leader peptide-processing enzyme (leader peptidase, integral membrane protein, gspO, UniProt P25960)

Organism: Escherichia coli K-12
EC: 3.4.23.43; 2.1.1.-

Reactions it takes part in
Type 4 prepilin-like proteins leader peptide-processing enzyme => Leader peptide-processing enzyme

Function
Cleaves type-4 fimbrial leader sequence and methylates the N-terminal (generally Phe) residue.